Relations of Homo sapiens FENDRR in Comparative Toxicogenomics Database, through Pathway Commons

FENDRR is affected by 4,4'-sulfonyldiphenol [PMID 31601247]; Lasiocarpine [PMID 32234424]; S-(1,2-dichlorovinyl)-L-cysteine [PMID 35811015]; benzo[a]pyrene [PMID 32234424]; bisphenol A [PMID 31601247]; fulvestrant [PMID 31601247]; lipopolysaccharide [PMID 35811015]; propofol [PMID 35238236]; sodium arsenite [PMID 29301061]; valproic acid [PMID 25979313].